Compound: Phaseollidin hydrate
KEGG compound C05229

## Properties
* Formula: C20H22O5
* Exact mass: 342.1467
* Mol weight: 342.38

## Reactions
* Phaseollidin hydrate <=> Phaseollidin + H2O (R04728, EC 4.2.1.97)

## Cross-references
* PubChem: 7625
* ChEBI: 17465 175277
* J-GLOBAL: J2.755.064I
